Organism: Gloeothece citriformis (strain PCC 7424) (Cyanothece sp. (strain PCC 7424))

Member: Acyl carrier protein, gene acpP (PCC7424_4067), UniProt B7KL68
  Location: Cytoplasm
  Function: Carrier of the growing fatty acid chain in fatty acid biosynthesis.
  Evidence for the pathway: by sequence model

Pathway: fatty acid biosynthesis (lipid metabolism) in Gloeothece citriformis (strain PCC 7424) (Cyanothece sp. (strain PCC 7424)).
